TRHL (cpd00794) in ModelSEED biochemistry

formula C12H22O11, charge 0, mass 342.0; SMILES OC[C@H]1O[C@H](O[C@H]2O[C@H](CO)[C@@H](O)[C@H](O)[C@H]2O)[C@H](O)[C@@H](O)[C@@H]1O; InChIKey HDTRYLNUVZCQOY-LIZSDCNHSA-N

Synonyms: (Glc)2; D-(+)-trehalose; D-Trehalose; D-trehalose; TREHALOSE; Trehalose; alpha,alpha'-Trehalose; alpha,alpha-Trehalose

KEGG C01083, G00293, G09275; MetaCyc TREHALOSE; ChEBI 16551; BiGG tre

Formed in:
- Maltose <=> TRHL (rxn01134, EC 5.4.99.16)
- H2O + Trehalose 6-phosphate <=> Phosphate + TRHL (rxn02004, EC 3.1.3.12)
- 2 alpha,alpha'-Trehalose 6-mycolate <=> TRHL + alpha,alpha'-Trehalose 6,6'-bismycolate (rxn05015, EC 2.3.1.122, EC-2.3.1.122)
- TRHL [inside] <=> TRHL [outside] (rxn09323)
- H+ [outside] + TRHL [outside] <=> H+ [inside] + TRHL [inside] (rxn09655)
- H2O + maltooligosyltrehalose <=> TRHL + Maltopentaose (rxn10817)
- H2O [inside] + ATP [inside] + TRHL [outside] => ADP [inside] + Phosphate [inside] + H+ [inside] + TRHL [inside] (rxn10839, EC 3.6.3.18)
- H2O + M_trehalose_mycolate___2_cyclopropanated_rings + M_trehalose_methoxy_mycolate__2_cyclopropanated_rings <=> TRHL + trehalose dimycolate (alpha mycolate+methoxymycolate) (rxn11374)
- M_trehalose_mycolate___2_cyclopropanated_rings + M_trehalose_methoxy_mycolate__1_cyclopropanated_ring <=> TRHL + trehalose dimycolate (alpha mycolate+methoxymycolate) (rxn11375)
- M_trehalose_mycolate___2_cyclopropanated_rings + M_trehalose_keto_mycolate__1_cyclopropanated_rings <=> TRHL + trehalose dimycolate (alpha mycolate+ketomycolate) (rxn11376)
- M_trehalose_mycolate___2_cyclopropanated_rings + M_trehalose_keto_mycolate__2_cyclopropanated_rings <=> TRHL + trehalose dimycolate (alpha mycolate+methoxymycolate) (rxn11377)
- alpha1-trehalose-monomyclolate + cis-methoxy1-trehalose-monomyclolate <=> TRHL + trehalose-dimycolate--alpha-mycolate--methoxymycolate-tdm1 (rxn13533)
- alpha1-trehalose-monomyclolate + trans-methoxy-1-trehalose-monomyclolate <=> TRHL + trehalose-dimycolate--alpha-mycolate--methoxymycolate-tdm2 (rxn13534)
- alpha1-trehalose-monomyclolate + cis-keto1-trehalose-monomyclolate <=> TRHL + trehalose-dimycolate--alpha-mycolate--ketomycolate-tdm3 (rxn13535)
- alpha1-trehalose-monomyclolate + trans-keto-1-trehalose-monomyclolate <=> TRHL + trehalose-dimycolate--alpha-mycolate--methoxymycolate-tdm4 (rxn13536)
- D-Glucose + ADPglucose <=> ADP + H+ + TRHL (rxn13954, EC 2.4.1.245)
- alpha-Maltose <=> TRHL (rxn15225, EC 5.4.99.16)
- beta-D-Glucose + ADPglucose <=> ADP + H+ + TRHL (rxn15876, EC 2.4.1.245)
- ADPglucose + alpha-D-Glucose <=> ADP + H+ + TRHL (rxn15877, EC 2.4.1.245)
- H2O + Starch <=> TRHL (rxn16841)
- MALTOOLIGOSYLTREHALOSE <=> TRHL + Maltodextrins (rxn17922, EC 3.2.1.141)
- ADPglucose + D-Glucose <=> ADP + H+ + TRHL (rxn25697, EC 2.4.1.245)
- D-Glucose + UDP-GLUCOSE <=> UDP + H+ + TRHL (rxn25702)
- 2 trehalose-cis-methoxy-mono-mycolate <=> TRHL + trehalose-cis-methoxy-di-mycolate (rxn26542, EC 2.3.1.-)
- 2 trehalose-trans-methoxy-mono-mycolate <=> TRHL + trehalose-trans-methoxy-di-mycolate (rxn26544, EC 2.3.1.-)
- 2 trehalose-cis-keto-mono-mycolate <=> TRHL + trehalose-cis-keto-di-mycolate (rxn26546, EC 2.3.1.-)
- 2 trehalose-trans-keto-mono-mycolate <=> TRHL + trehalose-trans-keto-di-mycolate (rxn26548, EC 2.3.1.-)
- Mycobacterial-Arabinogalactans + CPD1G-1344 <=> TRHL + MAPc (rxn26572, EC 2.3.1.-)
- trehalose-cis-methoxy-mono-mycolate + Mycobacterial-Arabinogalactans <=> TRHL + arabinogalactan-cis-methoxy-mycolate (rxn26573, EC 2.3.1.-)
- trehalose-trans-methoxy-mono-mycolate + Mycobacterial-Arabinogalactans <=> TRHL + arabinogalactan-trans-methoxy-mycolate (rxn26574, EC 2.3.1.-)
- trehalose-cis-keto-mono-mycolate + Mycobacterial-Arabinogalactans <=> TRHL + arabinogalactan-cis-keto-mycolate (rxn26575, EC 2.3.1.-)
- trehalose-trans-keto-mono-mycolate + Mycobacterial-Arabinogalactans <=> TRHL + arabinogalactan-trans-keto-mycolate (rxn26576, EC 2.3.1.-)
- MALTOOLIGOSYLTREHALOSE <=> TRHL + CPD-1790 (rxn27554, EC 3.2.1.141)
- Starch <=> TRHL (rxn39960)
- D-Glucose + NDP-glucose <=> NDP + TRHL (rxn40301)
- D-Glucose + NDP-alpha-D-glucoses <=> TRHL + Nucleoside-Diphosphates (rxn41403, EC 2.4.1.245)
- Phosphate + 2-O-alpha-D-glucosyl trehalose <=> beta-D-Glucose 1-phosphate + TRHL (rxn43770, EC 2.4.1.230)
- UDP-glucose + D-Glucose <=> UDP + H+ + TRHL (rxn44034)
- H2O + MALTOOLIGOSYLTREHALOSE <=> TRHL + Maltodextrins (rxn45707, EC 3.2.1.141)
- 2 CPD1G-1344 => TRHL + alpha,alpha'-Trehalose 6,6'-bismycolate (rxn48575)
Consumed in:
- H2O + TRHL => 2 D-Glucose (rxn00007, EC 3.2.1.28)
- Phosphate + TRHL <=> D-Glucose + beta-D-Glucose 1-phosphate (rxn01966, EC 2.4.1.64)
- Phosphoenolpyruvate [inside] + TRHL [outside] => Pyruvate [inside] + Trehalose 6-phosphate [inside] (rxn02005)
- Phosphate + TRHL <=> D-Glucose + Glucose-1-phosphate (rxn05026, EC 2.4.1.231)
- TRHL + Alkylphosphonate <=> Trehalose 6-phosphate (rxn06241, EC 2.7.1.69)
- 3-phosphoadenylylsulfate + TRHL <=> Adenosine 3-5-bisphosphate + H+ + trehalose 2 sulfate (rxn10671)
- TRHL + trehalose dimycolate (alpha mycolate+methoxymycolate) + trehalose dimycolate (alpha mycolate+ketomycolate) <=> 2 H2O + tetramycolyl hexaarabinoside (tdm3+tdm4+tre) (Mtb) (rxn10673)
- 4 H+ + Palmitate + TRHL + hepta-methyl triacontanoic acid (C30:0, plus 7 methyl branches) + 2 octa-methyl tetracontatricosanoic acid (C34:0, 8 methyl-branched carbons) <=> 4 H2O + tetra-acyl trehalose (rxn10674)
- TRHL + 2 ocdca + tri-methyl lignoceric acid <=> 3 H2O + tri-acyl trehalose (rxn10680)
- TRHL + trehalose dimycolate (alpha mycolate+methoxymycolate) + trehalose dimycolate (alpha mycolate+ketomycolate) <=> 2 H2O + 2 H+ + tetramycolyl hexaarabinoside (tdm2+tdm3+tre) (Mtb) (rxn10685)
- H+ + TRHL + keto mycolate (1 cyclopropanated rings) + mycolate (2 cyclopropanated rings) <=> 2 H2O + trehalose dimycolate (alpha mycolate+ketomycolate) (rxn10697)
- TRHL + trehalose dimycolate (alpha mycolate+methoxymycolate) <=> 2 H2O + tetramycolyl hexaarabinoside (tdm1+tdm4+tre) (Mtb) (rxn10724)
- TRHL + trehalose dimycolate (alpha mycolate+methoxymycolate) + trehalose dimycolate (alpha mycolate+ketomycolate) <=> 2 H2O + tetramycolyl hexaarabinoside (tdm1+tdm3+tre) (Mtb) (rxn10726)
- TRHL + ocdca + 4 tri-methyl lignoceric acid <=> 5 H2O + penta-acyl trehalose (rxn10736)
- 2 H+ + TRHL + methoxy mycolate (1 cyclopropanated ring) + mycolate (2 cyclopropanated rings) <=> 2 H2O + trehalose dimycolate (alpha mycolate+methoxymycolate) (rxn10741)
- 2 H+ + TRHL + methoxy mycolate (2 cyclopropanated rings) + mycolate (2 cyclopropanated rings) <=> H2O + trehalose dimycolate (alpha mycolate+methoxymycolate) (rxn10748)
- TRHL + trehalose dimycolate (alpha mycolate+methoxymycolate) <=> 2 H2O + tetramycolyl hexaarabinoside (tdm2+tdm4+tre) (Mtb) (rxn10749)
- 2 H+ + TRHL + keto mycolate (2 cyclopropanated rings) + mycolate (2 cyclopropanated rings) <=> 2 H2O + trehalose dimycolate (alpha mycolate+methoxymycolate) (rxn10758)
- TRHL + trehalose dimycolate (alpha mycolate+methoxymycolate) <=> 2 H2O + tetramycolyl hexaarabinoside (tdm1+tdm2+tre) (Mtb) (rxn10765)
- TRHL [outside] + Tre-EIIBC-phosphate [inside] <=> Trehalose 6-phosphate [inside] + Tre-EIIBC [inside] (rxn11188)
- TRHL + Protein N-pros-phosphohistidine <=> Trehalose 6-phosphate + Protein histidine (rxn11965, EC 2.7.1.69)
- 5 H+ + TRHL + ocdca + 4 tri-methyl-lignoceric-acid-TB <=> 5 H2O + penta-acyl trehalose (rxn13517)
- TRHL + trehalose-dimycolate--alpha-mycolate--methoxymycolate-tdm1 + trehalose-dimycolate--alpha-mycolate--methoxymycolate-tdm2 <=> 2 H2O + tetramycolyl-hexaarabinoside--tdm1--tdm2-tre---Mtb (rxn13537)
- TRHL + trehalose-dimycolate--alpha-mycolate--methoxymycolate-tdm1 + trehalose-dimycolate--alpha-mycolate--ketomycolate-tdm3 <=> 2 H2O + tetramycolyl-hexaarabinoside--tdm1--tdm3--tre---Mtb (rxn13538)
- TRHL + trehalose-dimycolate--alpha-mycolate--methoxymycolate-tdm1 + trehalose-dimycolate--alpha-mycolate--methoxymycolate-tdm4 <=> 2 H2O + tetramycolyl-hexaarabinoside--tdm1--tdm4--tre---Mtb (rxn13539)
- TRHL + trehalose-dimycolate--alpha-mycolate--methoxymycolate-tdm2 + trehalose-dimycolate--alpha-mycolate--ketomycolate-tdm3 <=> 2 H2O + tetramycolyl-hexaarabinoside--tdm2--tdm3--tre---Mtb (rxn13540)
- TRHL + trehalose-dimycolate--alpha-mycolate--methoxymycolate-tdm2 + trehalose-dimycolate--alpha-mycolate--methoxymycolate-tdm4 <=> 2 H2O + tetramycolyl-hexaarabinoside--tdm2--tdm4--tre---Mtb (rxn13541)
- TRHL + trehalose-dimycolate--alpha-mycolate--ketomycolate-tdm3 + trehalose-dimycolate--alpha-mycolate--methoxymycolate-tdm4 <=> 2 H2O + tetramycolyl-hexaarabinoside--tdm3--tdm4--tre---Mtb (rxn13542)
- 3 H+ + TRHL + 2 ocdca + tri-methyl-lignoceric-acid-TB <=> 3 H2O + tri-acyl trehalose (rxn13559)
- H2O + TRHL <=> 2 beta-D-Glucose (rxn15001, EC 3.2.1.28)
- H2O + TRHL <=> 2 alpha-D-Glucose (rxn15002, EC 3.2.1.28)
- Phosphate + TRHL <=> beta-D-Glucose + beta-D-Glucose 1-phosphate (rxn15359, EC 2.4.1.64)
- Phosphate + TRHL <=> beta-D-Glucose 1-phosphate + alpha-D-Glucose (rxn15360, EC 2.4.1.64)
- H2O + TRHL <=> beta-D-Glucose + alpha-D-Glucose (rxn27381, EC 3.2.1.28)
- Phosphate + TRHL <=> Glucose-1-phosphate + alpha-D-Glucose (rxn39802, EC 2.4.1.231)
- H+ [inside] + TRHL [outside] + PTSH-PHOSPHORYLATED [inside] <=> Trehalose 6-phosphate [inside] + Protein-Histidines [inside] (rxn41008, EC 2.7.1.201)
- 3-phosphoadenylylsulfate + TRHL <=> Adenosine 3-5-bisphosphate + H+ + 2-O-sulfo-alpha,alpha-trehalose (rxn43470, EC 2.8.2.37)
- strcoa + TRHL <=> CoA + 2-stearoyl-trehalose (rxn43554, EC 2.3.1.cz)
- Palmitoyl-CoA + TRHL <=> CoA + 2-palmitoyl-trehalose (rxn46270)
- TRHL + Long-Chain-Acyl-CoAs <=> CoA + CPD-18702 (rxn47006)
- TRHL [outside] + N(pros)-phospho-L-histidyl-[protein] [inside] <=> Trehalose 6-phosphate [inside] + L-histidyl-[protein] [inside] (rxn50182)
- TRHL + C26-CoA <=> CoA + 2-O-(long-chain fatty acyl)-alpha,alpha-trehalose (rxn54398)
- TRHL + Acceptor <=> Donor-H2 + 3'-keto-alpha,alpha-trehalose (rxn59039)
- TRHL + 2 Cytochromes-C-Oxidized <=> 2 H+ + 2 Cytochromes-C-Reduced + 3'-keto-alpha,alpha-trehalose (rxn59086)